carbamoyl-phosphate synthase (ammonia)
KEGG ortholog K01948
Symbol: CPS1
EC: 6.3.4.16

Reactions catalysed:
2 ATP + Ammonia + CO2 + H2O <=> 2 ADP + Orthophosphate + Carbamoyl phosphate (R00149)

Pathways:
Arginine biosynthesis (map00220)
Alanine, aspartate and glutamate metabolism (map00250)
Nitrogen metabolism (map00910)
Metabolic pathways (map01100)
Microbial metabolism in diverse environments (map01120)
Carbon metabolism (map01200)
Biosynthesis of amino acids (map01230)

Modules:
Urea cycle (M00029)

Diseases:
Carbamoyl phosphate synthetase I deficiency (H00164)
Primary hyperammonemia (Urea cycle disorders) (H01398)

Functional classification:
KEGG Orthology (KO) > Brite Hierarchies > Protein families: metabolism > Peptidases and inhibitors
Enzymes > 6. Ligases > 6.3  Forming carbon-nitrogen bonds > 6.3.4  Other carbon-nitrogen ligases > 6.3.4.16  carbamoyl-phosphate synthase (ammonia)
Peptidases and inhibitors > Cysteine peptidases > Family C26: gamma-glutamyl hydrolase family

Genes in model organisms:
Homo sapiens (human): CPS1
Mus musculus (house mouse): Cps1
Rattus norvegicus (rat): Cps1
Danio rerio (zebrafish): cps1

Cross-references:
GO: 0004087

References:
Haraguchi Y et al. Cloning and sequence of a cDNA encoding human carbamyl phosphate synthetase I: molecular analysis of hyperammonemia. Gene 107:335-40 (1991) PMID:1840546
